A drug

[Properties]
* Formula: C6456H9976N1716O2054S44
* Exact mass: 145815.6633
* Mol weight: 145905.49
* Type: Peptide Monoclonal antibody
* Sequence: (Heavy chain) QVQLQQSGPQ LVRPGTSVKI SCKASGYSFT TFWMDWVKQR PGQGLEWIGR IDPSDSESRL DQRFKDRATL TVDKSSSTVY MQLSSPTSED SAVYYCARGN DGYYGFAYWG QGTLVTVSSA STKGPSVFPL APCSRSTSES TAALGCLVKD YFPEPVTVSW NSGALTSGVH TFPAVLQSSG LYSLSSVVTV PSSSLGTKTY TCNVDHKPSN TKVDKRVESK YGPPCPSCPA PEFLGGPSVF LFPPKPKDTL MISRTPEVTC VVVDVSQEDP EVQFNWYVDG VEVHNAKTKP REEQFNSTYR VVSVLTVLHQ DWLNGKEYKC KVSNKGLPSS IEKTISKAKG QPREPQVYTL PPSQEEMTKN QVSLTCLVKG FYPSDIAVEW ESNGQPENNY KTTPPVLDSD GSFFLYSRLT VDKSRWQEGN VFSCSVMHEA LHNHYTQKSL SLSLGK (Light chain) DIVLTQSPAS LAVSLGQRAT ISCKASQSVD YDGDSYMKWY QQKPGQPPKL LIYAASNLQS GIPARFSGSG SGTDFTLNIH PVEEEDAATY YCQQSNEDPY TFGGGTKLEI KRTVAAPSVF IFPPSDEQLK SGTASVVCLL NNFYPREAKV QWKVDNALQS GNSQESVTEQ DSKDSTYSLS STLTLSKADY EKHKVYACEV THQGLSSPVT KSFNRGEC (Disulfide bridge: H22-H96, H133-L218, H146-H202, H225-H'225, H228-H'228, H260-H320, H366-H424, H'22-H'96, H'133-L'218, H'146-H'202, H'260-H'320, H'366-H'424, L23-L92, L138-L198, L'23-L'92, L'138-L'198)

[Efficacy]
* Anti-inflammatory, Anti-complement C5a antibody

[Diseases]
* Coronavirus disease 2019

[Targets]
* C5 (C5a)

[Pathways of the targets]
* Complement and coagulation cascades (hsa04610)

Name of this drug: Vilobelimab (USAN)
KEGG drug D11838
Also called: Gohibic (TN)

[Products]
* Other

[Classification]
* Anatomical Therapeutic Chemical (ATC) classification > L ANTINEOPLASTIC AND IMMUNOMODULATING AGENTS > L04 IMMUNOSUPPRESSANTS > L04A IMMUNOSUPPRESSANTS > L04AJ Complement inhibitors > L04AJ10 Vilobelimab
* Target-based classification of drugs > Peptidases and inhibitors > Peptidase inhibitors > alpha2M family > C5 (C5a)
* New drug approvals in Europe [br08329.html] > European public assessment reports (EPAR) authorised medicine
* New drug approvals in the USA, Europe and Japan [br08328.html] > Approval dates by FDA, EMA and PMDA

[Comment]
* FDA has issued an EUA for the emergency use of GOHIBIC for the treatment of coronavirus disease 2019 (COVID-19)Treatment of hidradenitis suppurativa, ANCA- associated vasculitis, pyoderma gangrenosum and chronic inflammatory conditions
* ATC code: L04AJ10
* Product: D11838<US>

[Cross-references]
* CAS: 2250440-41-4
* PubChem: 433774513
